Pathway: L-leucine biosynthesis
Organism: Streptococcus suis (strain 98HAH33)

Class: Amino-acid biosynthesis

Sub-pathway: L-leucine from 3-methyl-2-oxobutanoate
Step 2 of 4: 3-isopropylmalate dehydratase small subunit, gene leuD (SSU98_1951), UniProt A4W420, EC 4.2.1.33
  (2R,3S)-3-isopropylmalate = (2S)-2-isopropylmalate [RHEA:32287]
  Evidence for the pathway: by sequence model
